iRhto1108C (BioModels MODEL2408140001): Carbon fixation in photosynthetic organisms
Organism: an unnamed organism
23 reactions and 21 genes.
The model assigns no subsystems; reactions are grouped by the KEGG pathway of their KEGG reaction, so a group may be only a fragment of its pathway.

1. aspartate transaminase, EC 2.6.1.1
   2-oxoglutarate + L-aspartate <-> L-glutamate + oxaloacetate  (cytoplasm)
   Genes: AAT2 [rt0568]

2. phosphoenolpyruvate carboxykinase, EC 4.1.1.49
   ATP + oxaloacetate -> ADP + CO2 + phosphoenolpyruvate  (cytoplasm)
   Genes: PCK1 [rt2473]

3. malate dehydrogenase, EC 1.1.1.37
   (S)-malate + NAD <-> H+ + NADH + oxaloacetate  (cytoplasm)
   Genes: MDH2 [rt2246]

4. aspartate transaminase, EC 2.6.1.1
   2-oxoglutarate + L-aspartate <-> L-glutamate + oxaloacetate  (peroxisome)
   Genes: AAT1 [rt5913] or rt5562

5. fructose-bisphosphatase, EC 3.1.3.11
   D-fructose 1,6-bisphosphate + H2O -> D-fructose 6-phosphate + phosphate  (cytoplasm)
   Genes: FBP1 [rt7055]

6. transketolase 2, EC 2.2.1.1
   D-erythrose 4-phosphate + D-xylulose 5-phosphate <-> D-fructose 6-phosphate + glyceraldehyde 3-phosphate  (cytoplasm)
   Genes: TKL1_rt [rt7263]

7. phosphoketolase (fructose 6-phosphate), EC 4.1.2.22
   D-fructose 6-phosphate + phosphate -> Acetylphosphate + D-erythrose 4-phosphate + H2O  (cytoplasm)
   Genes: rt5014
   Evidence: PMID 26360872, 22367611
   Note: reaction is in f6p_cleaving direction (PMID:26360872). Being turned off due to 13C_MFA analysis only show xu5p cleaving activity (PMID:22367611). Closed in the default model.

8. sedoheptulose 1,7-bisphosphate D-glyceraldehyde-3-phosphate-lyase, EC 4.1.2.13
   sedoheptulose 1,7-bisphosphate <-> dihydroxyacetone phosphate + D-erythrose 4-phosphate  (cytoplasm)
   Genes: FBA1 [rt7052]

9. fructose-bisphosphate aldolase, EC 4.1.2.13
   D-fructose 1,6-bisphosphate <-> dihydroxyacetone phosphate + glyceraldehyde 3-phosphate  (cytoplasm)
   Genes: FBA1 [rt7052]

10. triose-phosphate isomerase, EC 5.3.1.1
   dihydroxyacetone phosphate <-> glyceraldehyde 3-phosphate  (cytoplasm)
   Genes: TPI1 [rt0932]

11. glyceraldehyde-3-phosphate dehydrogenase, EC 1.2.1.12
   glyceraldehyde 3-phosphate + NAD + phosphate <-> 1,3-bisphospho-D-glycerate + H+ + NADH  (cytoplasm)
   Genes: TDH1 [rt2245] or TDH4_rt [rt3311]

12. phosphoglycerate kinase, EC 2.7.2.3
   1,3-bisphospho-D-glycerate + ADP <-> 3-phosphoglycerate + ATP  (cytoplasm)
   Genes: PGK1 [rt7353]

13. transketolase 1, EC 2.2.1.1
   ribose-5-phosphate + D-xylulose 5-phosphate <-> glyceraldehyde 3-phosphate + sedoheptulose 7-phosphate  (cytoplasm)
   Genes: TKL1_rt [rt7263]

14. malate dehydrogenase, EC 1.1.1.37
   (S)-malate + NAD <-> H+ + NADH + oxaloacetate  (mitochondrion)
   Genes: MDH1 [rt2810]

15. aspartate transaminase, EC 2.6.1.1
   L-glutamate + oxaloacetate -> 2-oxoglutarate + L-aspartate  (mitochondrion)
   Genes: AAT1 [rt5913] or rt5562

16. L-alanine transaminase, EC 2.6.1.2
   2-oxoglutarate + L-alanine <-> L-glutamate + pyruvate  (mitochondrion)
   Genes: ALT1,ALT2 [rt1267]

17. malic enzyme (NAD), EC 1.1.1.38
   (S)-malate + NAD -> CO2 + NADH + pyruvate  (mitochondrion)
   Genes: MAE1 [rt5549]

18. ribose-5-phosphate isomerase, EC 5.3.1.6
   D-ribulose 5-phosphate <-> ribose-5-phosphate  (cytoplasm)
   Genes: RKI1 [rt4920]

19. ribulose 5-phosphate 3-epimerase, EC 5.1.3.1
   D-ribulose 5-phosphate <-> D-xylulose 5-phosphate  (cytoplasm)
   Genes: RPE1 [rt7896] or RPE2_rt [rt3505]

20. phosphoketolase (xylulose 5-phosphate), EC 4.1.2.9
   phosphate + D-xylulose 5-phosphate -> Acetylphosphate + glyceraldehyde 3-phosphate + H2O  (cytoplasm)
   Genes: rt5014
   Note: reaction is in xu5p

21. sedoheptulose bisphosphatase, EC 3.1.3.11
   H2O + sedoheptulose 1,7-bisphosphate -> phosphate + sedoheptulose 7-phosphate  (cytoplasm)
   Genes: SHB17 [rt4269]

22. malic enzyme (NADP), EC 1.1.1.40
   (S)-malate + NADP(+) -> CO2 + NADPH + pyruvate  (mitochondrion)
   Genes: MAE1 [rt5549]

23. malic enzyme (NADP), EC 1.1.1.40
   (S)-malate + NADP(+) -> CO2 + NADPH + pyruvate  (cytoplasm)
   Genes: rt4393

Genes: AAT2, AAT1, rt5562, FBP1, FBA1, TDH1, TDH4_rt, MDH1, MAE1, PCK1, PGK1, RKI1, RPE1, RPE2_rt, TPI1, SHB17, TKL1_rt, rt5014, ALT1,ALT2, MDH2, rt4393